ferruginol
Homo sapiens, Comparative Toxicogenomics Database, MeSH C431074

Ferruginol results in increased activity of protein:
- CASP3 (PMID 30086653)

Ferruginol results in increased expression of protein:
- RELA (PMID 30086653)

Interactions in context:
- pyrrolidine dithiocarbamic acid inhibits the reaction [ferruginol results in increased activity of CASP3 protein] (PMID 30086653)
- SB 203580 inhibits the reaction [ferruginol results in increased activity of CASP3 protein] (PMID 30086653)
- pyrrolidine dithiocarbamic acid inhibits the reaction [ferruginol results in increased expression of RELA protein] (PMID 30086653)
- SB 203580 inhibits the reaction [ferruginol results in increased expression of RELA protein] (PMID 30086653)

Effects on cell and tissue processes:
- ferruginol results in increased apoptotic process, in Melanocytes, Cell Line, Tumor (PMID 30086653)
- ferruginol results in decreased cellular metabolic process, in Melanocytes, Cell Line, Tumor (PMID 30086653)
- pyrrolidine dithiocarbamic acid inhibits the reaction [ferruginol results in decreased cellular metabolic process], in Melanocytes, Cell Line, Tumor (PMID 30086653)
- SB 203580 inhibits the reaction [ferruginol results in decreased cellular metabolic process], in Melanocytes, Cell Line, Tumor (PMID 30086653)
- ferruginol results in increased cellular response to DNA damage stimulus, in Melanocytes, Cell Line, Tumor (PMID 30086653)
- ferruginol results in increased lactate dehydrogenase activity, in Melanocytes, Cell Line, Tumor, Extracellular Fluid (PMID 30086653)
